One subsystem of Jerby2010_Liver_Metabolism (BioModels MODEL1009150002), a genome-scale metabolic model of an unnamed organism: 2 reactions.

- 7-Dehydrocholesterol ⇌ Previtamin D3 in the cytoplasm. Previtamin D3 formation, no gene assigned.
- Previtamin D3 ⇌ Vitamin D3 in the cytoplasm. Vitamin D3 formation, no gene assigned.

Subsystem: Vitamin D